One subsystem of Bordbar2011_TissueSpecific-Myocyte_MetablicNetwork (BioModels MODEL1111070002), a genome-scale metabolic model of Homo sapiens: 7 reactions and 14 genes.

reaction | equation | compartment | EC | gene rule | PMID
aldehyde reductase (sorbitol: R01787) | D-Glucose + H+ + Nicotinamide adenine dinucleotide phosphate - reduced ⇌ Nicotinamide adenine dinucleotide phosphate + D-Sorbitol | cytoplasm | - | NM_001628.2 | -
D-sorbitol dehydrogenase (R) | Nicotinamide adenine dinucleotide + D-Sorbitol ⇌ D-Fructose + H+ + Nicotinamide adenine dinucleotide - reduced | cytoplasm | - | NM_003104.3 | -
fructokinase | ATP + D-Fructose → ADP + D-Fructose 6-phosphate + H+ | cytoplasm | - | NM_000188.1 or NM_000189.4 or NM_002115.1 or NM_033497.1 | -
mannose-6-phosphate isomerase | D-Mannose 6-phosphate ⇌ D-Fructose 6-phosphate | cytoplasm | 5.3.1.8 | NM_002435.1 | -
6-phosphofructo-2-kinase | ATP + D-Fructose 6-phosphate → ADP + D-Fructose 2,6-bisphosphate + H+ | cytoplasm | 2.7.1.105 | NM_001018053.1 or NM_004566.2 or NM_006212.2 or NM_004567.2 or NM_002625.1 | -
Fructose-2,6-bisphosphate 2-phosphatase | D-Fructose 2,6-bisphosphate + H2O → D-Fructose 6-phosphate + Phosphate | cytoplasm | 3.1.3.46 | NM_004567.2 or NM_006212.2 or NM_004566.2 or NM_003837.2 or NM_000507.2 or NM_002625.1 or NM_001018053.1 | -
hexokinase (D-mannose:ATP) | ATP + D-Mannose → ADP + H+ + D-Mannose 6-phosphate | cytoplasm | 2.7.1.1, 2.7.1.7 | NM_002115.1 or NM_033497.1 or NM_000189.4 or NM_000188.1 | -

Genes: NM_001628.2, NM_004567.2, NM_006212.2, NM_004566.2, NM_003837.2, NM_000507.2, NM_002625.1, NM_001018053.1, NM_000188.1, NM_000189.4, NM_002115.1, NM_033497.1, NM_002435.1, NM_003104.3

Subsystem: Fructose and Mannose Metabolism